Reaction: Phosphatidylethanolamine (18:1(11Z)/18:4(5Z,9Z,12Z,15Z)) + H2O = 1-(11Z)-octadecenoyl,2-(5Z,9Z,12Z,15Z)-octadecatetraenoyl-sn-glycerol 3-phosphate + ethanolamine
Not balanced or not checked.

The same reaction in each source database:
- BiGG: Ethanolamine + H+ + 1-(11Z)-octadecenoyl,2-(5Z,9Z,12Z,15Z)-octadecatetraenoyl-sn-glycerol 3-phosphate = H2O H2O + Phosphatidylethanolamine (18:1(11Z)/18:4(5Z,9Z,12Z,15Z))
- ModelSEED: H2O + phosphatidylethanolamine (18:1(11Z)/18:4(5Z,9Z,12Z,15Z)) = H+ + Aminoethanol + 1-(11Z)-octadecenoyl,2-(5Z,9Z,12Z,15Z)-octadecatetraenoyl-sn-glycerol 3-phosphate

Names: Phospholipase D (18:1(11Z)/18:4(5Z,9Z,12Z,15Z)); phospholipase D (18:1(11Z)/18:4(5Z,9Z,12Z,15Z)); R_PLPSD18111Z1845Z9Z12Z15Z

Source identifiers: BiGG PLPSD18111Z1845Z9Z12Z15Z, ModelSEED rxn35203
MetaNetX MNXR103032
